LRRC3
Organism: Homo sapiens
Identifier: Q9BY71
Protein name: Leucine-rich repeat-containing protein 3

Regulation collected from pathway and interaction resources:
1. Binding partners, no direction known: NCK1 [DOMINO, SPIKE; PMID 17474147]

Intercellular roles and location: intracellular, transmembrane, transmembrane predicted